Epigenetic regulation of caspases and its impact on cell death and disease
Caspases as master regulators of programmed cell death: apoptosis, pyroptosis and beyond. So Hee Dho, et al. Exp Mol Med. 2025 Jun;57(6). PMC12229594, F4

Epigenetic regulation occurs through various epigenetic mechanisms, including DNA methylation, histone modification and ncRNAs. First, the methylation status of DNA in promoter and enhancer regions substantially impacts caspase expression. For example, promoter methylation suppresses caspase-3 and caspase-8, thereby inhibiting apoptosis, whereas demethylation of promoter and enhancer regions activates caspase-3 and caspase-9, respectively. Additionally, promoter demethylation facilitates caspase-4-mediated pyroptosis. Second, histone modifications, including methylation and acetylation of histone proteins, regulate chromatin structure and gene transcription. Various histone methyltransferases (for example, LSD1, G9A and PRMT5) modulate histone methylation, influencing caspase-1 activation. HDAC inhibitors, such as Quisinostat, promote caspase-1 activation for pyroptosis and caspase-3 for apoptosis. Furthermore, inhibition of BRD4 by JQ1 induces caspase-1-dependent pyroptosis, while histone acetylation is regulated by caspase-10 through ACLY cleavage. Third, ncRNAs such as lncRNAs, miRNAs and circRNAs also influence caspase activity. For example, lncRNAs such as Neat1 activate caspase-1 to promote pyroptosis, while circRNAs such as circPUM1 activate caspase-3. miRNAs, including miR-15a and miR-874, regulate pyroptosis through caspase-1 and necroptosis through caspase-8. Additionally, circRNAs mediate pyroptosis via the miR-214-3p/caspase-1 pathway. Dysregulation of these epigenetic mechanisms is implicated in numerous diseases, including cancer, neurodegenerative disorders and developmental abnormalities
